P2RX6 (purinergic receptor P2X, ligand-gated ion channel, 6)
Signalling relations curated in SPIKE. Organism: Homo sapiens.

Upstream: TP53 activates (+) P2RX6 by transcription regulation. Automated transfer [Riley 2008, PMID 18431400]